Increased, Viral susceptibility leads to Abnormal, Foraging activity and behavior
Key event relationship 575, AOP-Wiki
Upstream event: Increased, Viral susceptibility
Downstream event: Abnormal, Foraging activity and behavior

Part of:
- Suppression of immune system contributes to abnormal foraging and leads to colony loss/failure (AOP 85)